Organism: Pseudomonas aeruginosa PAO1
Location: Periplasmic
General function: response to stimulus, alginic acid biosynthetic process, alginic acid biosynthetic process, biofilm formation
Specific function: protein binding

Gene Ontology:
Component: Gram-negative-bacterium-type cell wall
Function: protein binding
Process: response to stimulus; alginic acid biosynthetic process; alginic acid biosynthetic process; biofilm formation

Protein: alginate biosynthetic protein AlgK precursor (algK, PA3543)